MNXR129873: cyclomaltodextrin glucanotransferase

Reaction: D-maltose (MNXM1106000) + 4-Nitrophenyl-alpha-D-maltoheptaoside-4,6-O-ethylidene (MNXM162906) = ethanol (MNXM1108092) + 4-Nitrophenyl-maltodextrin (MNXM163200)
Not balanced or not checked.
EC numbers: 2.4.1.19 (cyclomaltodextrin glucanotransferase)

The same reaction in each source database:
- SABIO-RK 10607: Maltose + 4-Nitrophenyl-alpha-D-maltoheptaoside-4,6-O-ethylidene = Ethanol + 4-Nitrophenyl-maltodextrin
